Organism: Escherichia coli K-12 MG1655
EC: 4.2.1.20
General function: Involved in catalytic activity
Specific function: The alpha subunit is responsible for the aldol cleavage of indoleglycerol phosphate to indole and glyceraldehyde 3- phosphate

## Pathways
Glycine, serine and threonine metabolism (ec00260); Metabolic pathways (eco01100); Phenylalanine, tyrosine and tryptophan biosynthesis (ec00400); Tryptophan metabolism (ec00380)

## Reactions
Indole + L-Serine => Water + L-Tryptophan (R00674; PMID 21988831)
(1S,2R)-1-C-(indol-3-yl)glycerol 3-phosphate => D-Glyceraldehyde 3-phosphate + Indole
L-Serine + Indoleglycerol phosphate => L-Tryptophan + glyceraldehyde 3-phosphate + Water

## Metabolites
(1S,2R)-1-C-(indol-3-yl)glycerol 3-phosphate; D-Glyceraldehyde 3-phosphate; Indole; Indoleglycerol phosphate; L-Serine; L-Tryptophan; Water

## Gene Ontology
Function: carbon-oxygen lyase activity; catalytic activity; hydro-lyase activity; lyase activity; tryptophan synthase activity
Process: cellular amino acid and derivative metabolic process; cellular amino acid derivative metabolic process; cellular biogenic amine metabolic process; cellular metabolic process; indolalkylamine metabolic process; metabolic process; tryptophan metabolic process

## References
PMID 9097039, PMID 9278503, PMID 4863752, PMID 16738553, PMID 9298646, PMID 8095913, PMID 388433, PMID 2502189, PMID 7038627

Protein: Tryptophan synthase alpha chain (trpA, b1260, UniProt P0A877)